Pathway: coenzyme A biosynthesis
Organism: Escherichia coli O157:H7 (strain EC4115 / EHEC)

Class: Cofactor biosynthesis

Sub-pathway: CoA from (R)-pantothenate
Step 4 of 5: Phosphopantetheine adenylyltransferase, gene coaD (ECH74115_5004), UniProt B5YWD2, EC 2.7.7.3
  (R)-4'-phosphopantetheine + ATP + H(+) = 3'-dephospho-CoA + diphosphate [RHEA:19801]
  Cofactors: Mg(2+)
  Location: Cytoplasm
  Evidence for the pathway: by sequence model
